EC 1.1.3.6: cholesterol oxidase (BRENDA) (part 10 of 11)
Reaction: cholesterol + O2 = cholest-5-en-3-one + H2O2

Crystal structure:
- crystal screen based on sparse matrix formulation, using 500 mM ammonium sulfate, 1.0 M lithium sulfate and 10 mM sodium citrate; Chromobacterium sp. [Sagermann 2010]
- crystals of recombinant His-tagged enzyme, vapor diffusion by hanging drop, space group P21; Brevibacterium sterolicum [Croteau 1996]
- crystals of the H447Q/E361Q mutant protein are grown by hanging-drop vapor diffusion method, high-resolution crystal structure of mutant enzyme H447Q/E361Q with glycerol and without glycerol; Streptomyces sp. [Lyubimov 2007]
- hanging-drop vapour-diffusion method using polyethylene glycol as a precipitating agent. The crystals belong to space group P3(1)21 with unit-cell parameters a = b = 119.6, c = 101.1 A, and has one subunit in the asymmetric unit; Burkholderia cepacia [Aunpad 2002]
- mutant enzymes N485D and N485L, hanging drop vapor diffusion method, using 9-11% (w/v) polyethylene glycol 8000, 75 mM MnSO4 and 100 mM sodium cacodylate pH 5.2; Streptomyces sp. [Lyubimov 2009]
- purified nontagged and His6-tagged enzyme reduced with dithionite under aerobic conditions and in the presence of the substrate 2-propanol under both aerobic and anaerobic conditions, vapour diffusion using the hanging-drop method, mixing of 7 mg/ml protein in 50 mM HEPES pH 7.0 with reservoir solution containing 7% PEG 8000, 100 mM cacodylate, pH 5.2, 125 mM MnSO4, followed by microseeding in 12% PEG 8000, 100 mM sodium cacodylate, pH 5.2, 125 mM MnSO4, X-ray diffraction structure determination and analysis at 1.12-1.34 A resolution; Streptomyces sp. SA-COO [Golden 2014]
- rod shaped crystals with bright yellow color; Brevibacterium sterolicum [Uwajima 1973]
- structure of substrate-enzyme complex, 1.8 A resolution, substrate binds in internal cavity which is totally sealed from solvent; Brevibacterium sterolicum [Li 1993]
- structure of the F359W mutant enzyme, hanging drop vapor diffusion method. In the atomic-resolution structure of F359W, the indole ring of the tryptophan completely fills the tunnel and is observed in only a single conformation; Streptomyces sp. [Chen 2008]
- Sub-atomic resolution crystal structure, crystallographic data: space group P2(1), a = 52.23 A, b * 72.9 A, c = 62.95 A, beta = 105.1; Streptomyces sp. [Lario 2003]
- vapor diffusion by hanging drop method, 1.5 A resolution, wild-type, E361Q, H447N and H447Q mutant, structure consists of FAD-binding and a steroid-binding domain with a large active site cavity in between; Streptomyces sp. [Kimberley Yue 1999]

Cloning:
- ChoL, a fragment of a cholesterol oxidase is expressed in Escherichia coli BL21(DE3) plysS cells; Streptomyces virginiae [Li 2010]
- cholesterol oxidase II, expression in Escherichia coli MM294/pnH10; Brevibacterium sterolicum [Fujishiro 2002]
- cloning, sequencing and analysis of partial segment of cholesterol oxidase, the pTZ57R/T vector is used for molecular cloning; Streptomyces luridus [Hejazi 2007a]
- construction of a constitutive high-level-expression vector for the genus Bifidobacterium to express cholesterol oxidase from Streptomyces coelicola. The promoter region of the 16S rRNA gene is amplified by inverse PCR and used for the construction of pBES16PR. The optimal ribosome-binding site for Bifidobacterium is incorporated in pBES16PR. pBES16PR-CHOL with the structural gene for cholesterol oxidase under the control of the 16S rRNA promoter is used to transform Bifidobacterium longum. The gene is successfully expressed and high level of cholesterol oxidase activity is obtained in Bifidobacterium longum; Streptomyces coelicolor [Park 2008]
- expressed in Escherichia coli BL21 cells; Chromobacterium sp. [Sagermann 2010]
- expressed in Escherichia coli BL21(DE3)pLysS cells; Streptomyces sp., Brevibacterium sterolicum, Rhodococcus sp. [Lyubimov 2009, Volonte 2010, Ghasemian 2009]
- expression in Escherichia coli; Streptomyces sp., Burkholderia cepacia, Streptomyces luridus, Chromobacterium sp. DS1, Rhodococcus erythropolis [Nishiya 1997, Doukyu 2001, Toyama 2002, Lyubimov 2007, Hejazi 2007b, Fazaeli 2019, Doukyu 2020]
- expression in Escherichia coli strain BL21-CodonPlus (DE3)-RP of the enzyme with and without N- or C-terminal His-tags, the hydrophobicity of the enzyme is reduced by His-tags; Brevibacterium sp. [Xin 2011]
- expression in Escherichia coli, His-tagged enzyme; Brevibacterium sterolicum [Croteau 1996]
- expression in Escherichia coli. Applying the optimized protocol, the production of recombinant cholesterol oxidase is significantly enhanced from 3.2 to 158 U/l. Under the optimized condition, the enzyme is produced on a large-scale; Streptomyces sp. SA-COO [Fazaeli 2018]
- expression in Streptomyces lividans; Brevibacterium sterolicum [MacLachlan 2000]
- expression of wild-type and mutant enzymes with with His-tags both at the N-terminus and at the C-terminus in Escherichia coli strain BL21 (DE3); Streptomyces sp. [Kojima 2013]
- gene choF, DNA and amino acid sequence determination and analysis, expression in Escherichia coli and Pichia pastoris; Pimelobacter simplex [Chen 2006]
- gene choM, DNA and amino acid sequence determination and analysis, recombinant expression of N-terminally His-tagged isozyme in Bacillus subtilis strain 168/pMA5 mainly intracellularly; Mycolicibacterium neoaurum [Shao 2015]
- gene choM1, DNA and amino acid sequence determination and analysis, genetic organization, expression of His-tagged isozyme ChoM1 in Escherichia coli strain BL21(DE3), subcloning in Escherichia cli strain DH5alpha, overexpression of isozyme ChoM1 in Mycobacterium neoaurum strain NwIB-01MS; Mycolicibacterium neoaurum [Yao 2013]
- gene choM2, DNA and amino acid sequence determination and analysis, genetic organization, expression of full-length isozyme ChoM2 and of the isozyme without the putative signal peptide sequence in Escherichia coli strain BL21(DE3), subcloning in Escherichia cli strain DH5alpha, overexpression of isozyme ChoM2 in Mycobacterium neoaurum strain NwIB-R10; Mycolicibacterium neoaurum [Yao 2013]
- gene choP, DNA and amino acid sequence determination and analysis, sequence comparison and phylogenetic tree, subcloning in Escherichia coli strain DH5alpha, recombinant overexpression in Escherichia coli strain Rosetta (DE3) pLysS in inclusion bodies from cells grown at 20°C and 30°C. A soluble and active PA157 enzyme is obtained when the recombinant cells were grown at 10°C; Pseudomonas aeruginosa [Doukyu 2015]
- gene HMPREF0204_11499, phylogenetic tree, recombinant expression of N-terminally His-tagged enzyme in Escherichia coli strain JM109. Only when the cultivation temperature is decreased to 16°C immediately after induction, soluble and active protein is present; Chryseobacterium gleum [Reiss 2014]
- overexpression in Escherichia coli; Pimelobacter simplex [Qin 2017a]
- recombinant expression of His6-tagged enzyme in Escherichia coli train BL21(DE3); Streptomyces sp. SA-COO [Golden 2014]
- the cholesterol oxidase gene, cloned in the vector pET-28a, is overexpressed in Escherichia coli BL21-CodonPlus; Brevibacterium sp. DGCDC-82 [Wang 2007]

Purification:
- ammonium sulfate, DEAE-cellulose, butyl-toyopearl; Burkholderia cepacia [Doukyu 2001]
- ammonium sulfate, ion-exchange chromatography, gel filtration; Rhodococcus equi [MacLachlan 2000]
- butyl-Sepharose column chromatography and DEAE-cellulose column chromatography; Streptomyces sp. [Lyubimov 2009]
- choleterylglycine-CM-cellulose; Pseudomonas sp. [MacLachlan 2000]
- column nickel affinity chromatography; Streptomyces sp. SA-COO [Fazaeli 2018]
- DEAE-cellulose, cholesterol affinity column, Sephadex G-150; Pseudomonas sp. [MacLachlan 2000]
- DEAE-Sepharose column chromatography; Chromobacterium sp. [Sagermann 2010]
- effective method for the preparation of active PsChO3 using urea as denaturing agent, combined with his-tag trapping and on-column refolding. Using this method, the enzyme is successfully refolded from inclusion bodies expressed in Escherichia coli; Pimelobacter simplex [Qin 2017a]
- enzyme CHO-U; gamma proteobacterium Y-134 [Isobe 2003b]
- extracellular enzyme 59fold from strain PKPD-CL by ammonium sulfate fractionation, anion exchange chromatography, ultrafiltration, and gel filtration; Rhodococcus sp. [Kasabe 2015]
- HiTrap Ni-chelating column chromatography; Brevibacterium sterolicum [Volonte 2010]
- inducible and constitutive enzyme; Pimelobacter simplex [Liu 1988]
- native enzyme 2.3fold by ammnium sulfate fractionation and gel filtration; Enterococcus hirae [Yehia 2015]
- native extracellular enzyme 14.3fold by ammonium sulfate fractionation and affinity chromatography; Streptomyces sp. [Niwas 2013]
- native extracellular enzyme 18fold by anion exchange chromatography and gel filtration; Streptomyces parvus [Praveen 2011]
- native extracellular enzyme 28.4fold from cell culture supernatant by ammonium sulfate fractionation, dialysis, and riboflavin affinity chromatography; Bacillus subtilis [Kumari 2016]
- native extracellular enzyme from medium 12fold to homogeneity by ammonium sulfate fractionation, dialysis, ultrafiltration, anion exchange chromatography and gel filtration; Bordetella sp. [Lin 2010]
- Ni2+-chelating Sepharose column chromatography; Streptomyces virginiae [Li 2010]
- overview: purification procedures; Nocardia erythropolis [Smith 1976]
- partially purified by precipitation with ammonium sulfate; Rhodococcus sp. [MacLachlan 2000]
- polyethylene glycol 4000 precipitation, diethylaminoethyl Sephacel anionic column chromatography and Superdex-200 gel filtration; Streptomyces sp. AKHSS [Alapati 2020]
- recombinant His-tagged isozyme CHOM1 from Bacillus subtilis strain 168/pMA5 by nickel affinity chromatography; Mycolicibacterium neoaurum [Shao 2015]
- recombinant His-tagged isozyme CHOM2 from Bacillus subtilis strain 168/pMA5 by nickel affinity chromatography; Mycolicibacterium neoaurum [Shao 2015]
- recombinant His6-tagged enzyme from Escherichia coli train BL21(DE3) by nickel affinity chromatography, dialysis and ultrafiltration; Streptomyces sp. SA-COO [Golden 2014]
- recombinant N-terminally His-tagged enzyme from Escherichia coli strain JM109 by nickel affinity chromatography; Chryseobacterium gleum [Reiss 2014]
- recombinant wild-type and mutant enzymes with with His-tags both at the N-terminus and at the C-terminus from Escherichia coli strain BL21 (DE3) by nickel affinity chromatography; Streptomyces sp. [Kojima 2013]
- salting out and ion-exchange chromatography; Castellaniella sp. [Devi 2020]
- strain ST-200, ammonium sulfate, DEAE-cellulose, butyl-toyopearl, Sephadex G-100; Pseudomonas sp. [Doukyu 1998]
- to purify the recombinant enzyme, 500 mg cholesterol is added to 50 ml of crude extract, and then incubated for 2 h at 4°C followed by centrifugation at 10000g for 10 min; Rhodococcus sp. [Ghasemian 2009]
- wild-type and mutant enzymes; Streptomyces sp. [Yin 2002]
- wild-type and mutant enzymes V145Q, V145E, S379A and S379V; Streptomyces sp. [Toyama 2002]

Renaturation:
- unfolding and folding after urea treatment of wild-type enzyme and mutant H69A, equilibrium unfolding study, kinetics; Brevibacterium sterolicum [Caldinelli 2005]

Application:
- agriculture (recombinant expression in plants gives insect resistance); Arthrobacter sp., Mycobacterium sp., Nocardia rhodochrous, Nocardia erythropolis, Rhodococcus equi, Schizophyllum commune, Pseudomonas spp., Streptomyces violascens, uncultured Gammaproteobacteria bacterium, Streptoverticillum cholesterolicum, Brevibacterium sterolicum [Pollegioni 2009]
- agriculture (strain A19249, enzyme exhibits a potent insecticidal activity); Streptomyces sp. [Ghoshroy 1997]
- analysis (Cellulomonas enzyme is analytically reliable when used for serum cholesterol determination by the endpoint method. Its analytical performance is equivalent to Streptomyces enzymes and meets the analytical goals. It has an advantage over the other enzymes in that it does not ship in the frozen state); Cellulomonas sp. [Srisawasdi 2008]
- analysis (cholesterol esterase (ChEt) and cholesterol oxidase (ChOx) can be immobilized onto tetraethylorthosilicate derived sol-gel films. These tetraethylorthosilicate sol-gel/ChEt/ChOx enzyme films can be used for the estimation of cholesterol oleate up to 780 mg/dl (mM). These TEOS sol-gel enzyme films provide selectivity towards glucose, lactate, uric acid and ascorbic acid); Pseudomonas sp. [Singh 2007]
- analysis (platinum electrodes modified with thiolipid/lipid bilayer membranes. Cholesterol oxidase spontaneously inserts into the electrode-supported lipid bilayer membrane from solution and is consequently immobilized to the electrode surface. This electrode architecture may be useful in clinical sensing applications); Pseudomonas sp. [Bokoch 2004]
- analysis (simple, reliable, fast and reproducible method to prepare cholesterol oxidase electrodes is described); Streptomyces sp. [Parra 2007a]
- analysis (the cholesterol oxidase-immobilized polyacrylonitrile hollow fiber may have an industrial or medical application for cholesterol determination or oxidation); Pseudomonas sp. [Lin 2003]
- analysis (the development of an enzyme-based sensor employing the enzyme ChOx has great potential as a simple and economical sensor system, engineering of the enzyme for electrochemical monitoring of cholesterol, overview); Streptomyces sp. [Kojima 2013]
- analysis (the enzyme can be used as cholesterol biosensor co-immobilized with cholesterol esterase on oxygen electrodes, determination of total cholesterol in food samples); Brevibacterium sterolicum [Basu 2006]
- analysis (the steady state amperometric measurements of free cholesterol are performed by an enzyme electrode which is developed through electrostatic immobilization of the cholesterol oxidase in poly(vinylferrocenium) perchlorate, PVF+ClO4-, film that is coated on a Pt electrode); Streptomyces sp. [Oezer 2007]
- biotechnology (Cholesterol oxidase has two major biotechnological applications, i.e. in the determination of serum (and food) cholesterol levels and as biocatalyst providing valuable intermediates for industrial steroid drug production); Brevibacterium sterolicum [Volonte 2010]
- biotechnology (biocatalysis, industrial steroid drug production, steroid production as diagnostic tool); Arthrobacter sp., Mycobacterium sp., Nocardia rhodochrous, Nocardia erythropolis, Rhodococcus equi, Schizophyllum commune, Pseudomonas spp., Streptomyces violascens, uncultured Gammaproteobacteria bacterium, Streptoverticillum cholesterolicum, Brevibacterium sterolicum [Pollegioni 2009]
- diagnostics (analytic tool for determining cholesterol in various samples); Arthrobacter sp., Mycobacterium sp., Nocardia rhodochrous, Nocardia erythropolis, Rhodococcus equi, Schizophyllum commune, Pseudomonas spp., Streptomyces violascens, uncultured Gammaproteobacteria bacterium, Streptoverticillum cholesterolicum, Brevibacterium sterolicum [Pollegioni 2009]
- diagnostics (determination of cholesterol, by rapid, cheap and reliable methods, is very important in clinical diagnosis because its level in blood is closely related to human health. A reproducible cholesterol biosensors is prepared based on the direct adsorption of ChOx onto gold substrates (ChOx-Au)); Streptomyces sp. [Parra 2007b]
- diagnostics (the enzyme is an important biotechnological tool for clinical diagnostics. It is also used for tracking intracellular cholesterol. Its utility is limited by the lack of an efficient temporal control of its activity. A rapamycin-inducible fluorescent cholesterol oxidase from Chromobacterium sp. DS-1 (split GFP-COase) is engineered. Induction by rapamycin allows temporal control over enzyme activity and rapidly leads to an efficient reduction of intracellular cholesterol. It is proposed that this drug-inducible split GFP-COase is a new tool to manipulate the cellular cholesterol content and gain insights into cholesterol-dependent proteins and cholesterol-related cell pathologies); Chromobacterium sp. DS-1 [Chernov 2017]
- diagnostics (the enzyme is used for a kinetic cholesterol assay for determination of cholesterol content in human serum, overview, the enzyme from Streptomyces is more effective than the enzyme from Brevibacterium); Streptomyces sp., Brevibacterium sp. [Srisawasdi 2006]
- diagnostics (the enzyme is used to determine cholesterol in food and blood serum by coupling of the enzyme with peroxidase); Streptomyces parvus [Praveen 2011]
- drug development (the cytotoxicity activity against a few cancer cell lines, while broadly sparing the normal cells, suggests the possible use of this enzyme as a promising future contender for anticancer therapy); Castellaniella sp. [Devi 2020]
- drug development (the enzyme showed significant cytotoxicity on breast (MCF-7), nasopharyngeal (KB) and ovarian (OVCAR) cancer cell lines at very low concentrations ranging from 0.000093 to 0.00014 mM. It exhibits relatively less cytotoxicity on primary mouse embryonic fibroblast (3T3) cells. Thus, cholesterol oxidase from Streptomyces sp. AKHSS could be a potential anticancer agent); Streptomyces sp. AKHSS [Alapati 2020]
- medicine (determination of cholesterol in various sample types, determination of cholesterol in gall stones, determination of cholesterol on the cell membrane of erythrocytes, other cells and cellular compartments); Pseudomonas sp., Pimelobacter simplex, Mycobacterium sp., Nocardia sp., Rhodococcus sp., Rhodococcus erythropolis, Streptomyces sp., Nocardia rhodochrous, Nocardia erythropolis, Rhodococcus equi, Streptomyces lividans, Schizophyllum commune, Streptomyces hygroscopicus, Streptomyces griseocarneus, Streptomyces lavendulae, Streptomyces violascens, Brevibacterium sterolicum, Corynebacterium cholesterolicum [MacLachlan 2000]
- synthesis (the enzyme is used for the production of steroid drugs and insecticides); Chromobacterium sp. DS-1 [Chernov 2017]

References:
[Liu 1988] Liu, W.H.; Meng, M.H.; Chen, K.S. Purification and some properties of cholesterol oxidases produced by an inducible and a constitutive mutant of Arthrobacter simplex (1988), Agric. Biol. Chem., 52, 413-418.
[Uwajima 1973] Uwajima, T.; Yagi, H.; Nakamura, S.; Terada, O. Isolation and crystallization of extracellular 3beta-hydroxysteroid oxidase of Brevibacterium sterolicum nov. Sp. (1973), Agric. Biol. Chem., 37, 2345-2350.
[Smith 1976] Smith, A.G.; Brooks, C.J.W. Cholesterol oxidases: properties and applications (1976), J. Steroid Biochem., 7, 705-713.
[Li 1993] Li, J.; Vrielink, A.; Brick, P.; Blow, D.M. Crystal structure of cholesterol oxidase complexed with a steroid substrate: implications for flavin adenine dinucleotide dependent alcohol oxidases (1993), Biochemistry, 32, 11507-11515.
[Croteau 1996] Croteau, N.; Vrielink, A. Crystallization and preliminary x-ray analysis of cholesterol oxidase from Brevibacterium sterolicum containing covalently bound FAD (1996), J. Struct. Biol., 116, 317-319.
[Nishiya 1997] Nishiya, Y.; Harada, N.; Teshima, S-i.; Yamahita, M.; Fuji, I.; Hirayama, N.; Murooka, Y. Improvement of thermal stability of Streptomyces cholesterol oxidase by random mutagenesis and a structural interpretation (1997), Protein Eng., 10, 231-235.
[Kimberley Yue 1999] Kimberley Yue, Q.; Kass, I.J.; Sampson, N.S.; Vrielink, A. Crystal structure determination of cholesterol oxidase from Streptomyces and structural characterization of key active site mutants (1999), Biochemistry, 38, 4277-4286.
[MacLachlan 2000] MacLachlan, J.; Wotherspoon, A.T.L.; Ansell, R.O.; Brooks, C.J.W. Cholesterol oxidase: sources, physical properties and analytical applications (2000), J. Steroid Biochem. Mol. Biol., 72, 169-195.
[Doukyu 2001] Doukyu, N.; Aono, R. Cloning, sequence analysis and expression of a gene encoding an organic solvent- and detergent-tolerant cholesterol oxidase of Burkholderia cepacia strain ST-200 (2001), Appl. Microbiol. Biotechnol., 57, 146-152.
[Ghoshroy 1997] Ghoshroy, K.B.; Zhu, W.; Sampson, N.S. Investigation of membrane disruption in the reaction catalyzed by cholesterol oxidase (1997), Biochemistry, 36, 6133-6140.
[Doukyu 1998] Doukyu, N.; Aono, R. Purification of extracellular cholesterol oxidase with high activity in the presence of organic solvents from Pseudomonas sp. strain ST-200 (1998), Appl. Environ. Microbiol., 64, 1929-1932.
[Aunpad 2002] Aunpad, R.; Muench, S.P.; Baker, P.J.; Sedelnikova, S.; Panbangred, W.; Doukyu, N.; Aono, R.; Rice, D.W. Crystallization and preliminary X-ray crystallographic studies on the class II cholesterol oxidase from Burkholderia cepacia containing bound flavin (2002), Acta Crystallogr. Sect. D, 58, 2182-2183.
[Bokoch 2004] Bokoch, M.P.; Devadoss, A.; Palencsar, M.S.; Burgess, J.D. Steady-state oxidation of cholesterol catalyzed by cholesterol oxidase in lipid bilayer membranes on platinum electrodes (2004), Anal. Chim. Acta, 519, 47-55.
[Yin 2002] Yin, Y.; Liu, P.; Anderson, R.G.; Sampson, N.S. Construction of a catalytically inactive cholesterol oxidase mutant: investigation of the interplay between active site-residues glutamate 361 and histidine 447 (2002), Arch. Biochem. Biophys., 402, 235-242.
[Lin 2003] Lin, C.C.; Yang, M.C. Cholesterol oxidation using hollow fiber dialyzer immobilized with cholesterol oxidase: preparation and properties (2003), Biotechnol. Prog., 19, 361-364.
[Fujishiro 2002] Fujishiro, K.; Uchida, H.; Shimokawa, K.; Nakano, M.; Sano, F.; Ohta, T.; Kayahara, N.; Aisaka, K.; Uwajima, T. Purification and properties of a new Brevibacterium sterolicum cholesterol oxidase produced by E. coli MM294/pnH10 (2002), FEMS Microbiol. Lett., 215, 243-248.
[Isobe 2003b] Isobe, K.; Mori, N.; Wakao, N. The second cholesterol oxidase produced by gamma-Proteobacterium Y-134 (2003), J. Biosci. Bioeng., 96, 257-261.
[Lario 2003] Lario, P.I.; Sampson, N.; Vrielink, A. Sub-atomic resolution crystal structure of cholesterol oxidase: what atomic resolution crystallography reveals about enzyme mechanism and the role of the FAD cofactor in redox activity (2003), J. Mol. Biol., 326, 1635-1650.
[Toyama 2002] Toyama, M.; Yamashita, M.; Yoneda, M.; Zaborowski, A.; Nagato, M.; Ono, H.; Hirayama, N.; Murooka, Y. Alteration of substrate specificity of cholesterol oxidase from Streptomyces sp. by site-directed mutagenesis (2002), Protein Eng., 15, 477-484.
[Basu 2006] Basu, A.K.; Chattopadhyay, P.; Roychoudhuri, U.; Chakraborty, R. Development of cholesterol biosensor based on immobilized cholesterol esterase and cholesterol oxidase on oxygen electrode for the determination of total cholesterol in food samples (2006), Bioelectrochemistry, 70, 375-379.
[Srisawasdi 2006] Srisawasdi, P.; Jearanaikoon, P.; Wetprasit, N.; Sriwanthana, B.; Kroll, M.H.; Lolekha, P.H. Application of Streptomyces and Brevibacterium cholesterol oxidase for total serum cholesterol assay by the enzymatic kinetic method (2006), Clin. Chim. Acta, 372, 103-111.
[Chen 2006] Chen, Y.; Huang, H.; Cheng, Y.; Tang, T.; Liu, W. Expression of a cholesterol oxidase gene from Arthrobacter simplex in Escherichia coli and Pichia pastoris (2006), Enzyme Microb. Technol., 39, 854-860.
[Caldinelli 2005] Caldinelli, L.; Iametti, S.; Barbiroli, A.; Bonomi, F.; Fessas, D.; Molla, G.; Pilone, M.S.; Pollegioni, L. Dissecting the structural determinants of the stability of cholesterol oxidase containing covalently bound flavin (2005), J. Biol. Chem., 280, 22572-22581.
[Singh 2007] Singh, S.; Singhal, R.; Malhotra, B.D. Immobilization of cholesterol esterase and cholesterol oxidase onto sol-gel films for application to cholesterol biosensor (2007), Anal. Chim. Acta, 582, 335-343.
[Hejazi 2007a] Hejazi, M.S.; Tabar, K.K.; Azarbaijani, R.; Nobar, L.Z. Cloning and sequencing of partial segment of cholesterol oxidase encoding gene from Streptomyces luridus (2007), Ann. Microbiol., 57, 259-263.
[Chen 2008] Chen, L.; Lyubimov, A.Y.; Brammer, L.; Vrielink, A.; Sampson, N.S. The binding and release of oxygen and hydrogen peroxide are directed by a hydrophobic tunnel in cholesterol oxidase (2008), Biochemistry, 47, 5368-5377.
[Wang 2007] Wang, L.; Wang, W. Coenzyme precursor-assisted expression of a cholesterol oxidase from Brevibacterium sp. in Escherichia coli (2007), Biotechnol. Lett., 29, 761-766.
[Park 2008] Park, M.S.; Kwon, B.; Shim, J.J.; Huh, C.S.; Ji, G.E. Heterologous expression of cholesterol oxidase in Bifidobacterium longum under the control of 16S rRNA gene promoter of bifidobacteria (2008), Biotechnol. Lett., 30, 165-172.
[Oezer 2007] Oezer, B.C.; Oezyoeruek, H.; Celebi, S.S.; Yildiz, A. Amperometric enzyme electrode for free cholesterol determination prepared with cholesterol oxidase immobilized in poly(vinylferrocenium) film (2007), Enzyme Microb. Technol., 40, 262-265.
[Srisawasdi 2008] Srisawasdi, P.; Chaichanajarernkul, U.; Teerakranjana, N.; Kroll, M.H. Implementation of cellulomonas cholesterol oxidase for total serum cholesterol determination by the endpoint method (2008), J. Clin. Lab. Anal., 22, 50-58.
[Lyubimov 2007] Lyubimov, A.Y.; Heard, K.; Tang, H.; Sampson, N.S.; Vrielink, A. Distortion of flavin geometry is linked to ligand binding in cholesterol oxidase (2007), Protein Sci., 16, 2647-2656.
[Parra 2007a] Parra, A.; Casero, E.; Pariente, F.; Vazquez, L.; Lorenzo, E. Cholesterol oxidase modified gold electrodes as bioanalytical devices (2007), Sens. Actuators B Chem., B124, 30-37.
[Pollegioni 2009] Pollegioni, L.; Piubelli, L.; Molla, G. Cholesterol oxidase: biotechnological applications (2009), FEBS J., 276, 6857-6870.
[Lyubimov 2009] Lyubimov, A.Y.; Chen, L.; Sampson, N.S.; Vrielink, A. A hydrogen-bonding network is important for oxidation and isomerization in the reaction catalyzed by cholesterol oxidase (2009), Acta Crystallogr. Sect. D, 65, 1222-1231.
[Li 2010] Li, B.; Wang, W.; Wang, F.; Wei, D. Cholesterol oxidase ChoL is a critical enzyme that catalyzes the conversion of diosgenin to 4-ene-3-keto steroids in Streptomyces virginiae IBL-14 (2010), Appl. Microbiol. Biotechnol., 85, 1831-1838.
[Volonte 2010] Volonte, F.; Pollegioni, L.; Molla, G.; Frattini, L.; Marinelli, F.; Piubelli, L. Production of recombinant cholesterol oxidase containing covalently bound FAD in Escherichia coli (2010), BMC Biotechnol., 10, 33.
[Sagermann 2010] Sagermann, M.; Ohtaki, A.; Newton, K.; Doukyu, N. Structural characterization of the organic solvent-stable cholesterol oxidase from Chromobacterium sp. DS-1 (2010), J. Struct. Biol., 170, 32-40.
[Ghasemian 2009] Ghasemian, A.; Yazdi, M.; Sepehrizadeh, Z.; Yazdi, Z.; Zarrini, G. Overexpression, one-step purification, and characterization of a type II cholesterol oxidase from a local isolate Rhodococcus sp. PTCC 1633 (2009), World J. Microbiol. Biotechnol., 25, 773-779.
[Xin 2011] Xin, Y.; Yang, H.; Xia, X.; Zhang, L.; Zhang, Y.; Tong, Y.; Chen, Y.; Wang, W. Expression and comparison of recombinant cholesterol oxidases (COD) in Escherichia coli with native cholesterol oxidase expressed in Brevibacterium sp (2011), Afr. J. Biotechnol., 10, 14968-14976.
[Praveen 2011] Praveen, V.; Srivastava, A.; Tripathi, C.K. Purification and characterization of the enzyme cholesterol oxidase from a new isolate of Streptomyces sp. (2011), Appl. Biochem. Biotechnol., 165, 1414-1426.
[Kojima 2013] Kojima, K.; Kobayashi, T.; Tsugawa, W.; Ferri, S.; Sode, K. Mutational analysis of the oxygen-binding site of cholesterol oxidase and its impact on dye-mediated dehydrogenase activity (2013), J. Mol. Catal. B, 88, 41-46.
[Yao 2013] Yao, K.; Wang, F.; Zhang, H.; Wei, D. Identification and engineering of cholesterol oxidases involved in the initial step of sterols catabolism in Mycobacterium neoaurum (2013), Metab. Eng., 15, 75-87.
[Lin 2010] Lin, Y.; Fu, J.; Song, X. Purification and characterization of an extracellular cholesterol oxidase from a Bordetella species (2010), Process Biochem., 45, 1563-1569.
[Niwas 2013] Niwas, R.; Singh, V.; Singh, R.; Tripathi, D.; Tripathi, C.K. Production, purification and characterization of cholesterol oxidase from a newly isolated Streptomyces sp. (2013), World J. Microbiol. Biotechnol., 29, 2077-2085.
[Golden 2014] Golden, E.; Karton, A.; Vrielink, A. High-resolution structures of cholesterol oxidase in the reduced state provide insights into redox stabilization (2014), Acta Crystallogr. Sect. D, 70, 3155-3166 .
[Kumari 2016] Kumari, L.; Kanwar, S.S. Purification and characterization of an extracellular cholesterol oxidase of Bacillus subtilis isolated from Tiger excreta (2016), Appl. Biochem. Biotechnol., 178, 353-367 .
[Reiss 2014] Reiss, R.; Faccio, G.; Thoeny-Meyer, L.; Richter, M. Cloning, expression and biochemical characterization of the cholesterol oxidase CgChoA from Chryseobacterium gleum (2014), BMC Biotechnol., 14, 46 .
[Yehia 2015] Yehia, H.M.; Hassanein, W.A.; Ibraheim, S.M. Purification and characterisation of the extracellular cholesterol oxidase enzyme from Enterococcus hirae (2015), BMC Microbiol., 15, 178 .
[Doukyu 2015] Doukyu, N.; Nihei, S. Cholesterol oxidase with high catalytic activity from Pseudomonas aeruginosa Screening, molecular genetic analysis, expression and characterization (2015), J. Biosci. Bioeng., 120, 24-30 .
[Shao 2015] Shao, M.; Rao, Z.; Zhang, X.; Xu, M.; Yang, T.; Li, H.; Xu, Z.; Yang, S. Bioconversion of cholesterol to 4-cholesten-3-one by recombinant Bacillus subtilis expressing choM gene encoding cholesterol oxidase from Mycobacterium neoaurum JC-12 (2015), J. Chem. Technol. Biotechnol., 90, 1811-1820 .
[Kasabe 2015] Kasabe, P.J.; Mali, G.T.; Dandge, P.B. Assessment of alkaline cholesterol oxidase purified from Rhodococcus sp. PKPD-CL for its halo tolerance, detergent and organic solvent stability (2015), Protein Expr. Purif., 116, 30-41 .
[Fazaeli 2018] Fazaeli, A.; Golestani, A.; Lakzaei, M.; Rasi Varaei, S.S.; Aminian, M. Expression optimization of recombinant cholesterol oxidase in Escherichia coli and its purification and characterization (2018), AMB Express, 8, 183 .
[Hejazi 2007b] Hejazi, M.S.; Tabar, K.K.; Azarbaijani, R.; Nobar, L.Z. Cloning and sequencing of partial segment of cholesterol oxidase encoding gene from Streptomyces luridus (2007), Ann. Microbiol., 57, 259-263 .
[Devi 2020] Devi, S.; Sharma, B.; Kumar, R.; Singh Kanwar, S. Purification, characterization, and biological cytotoxic activity of the extracellular cholesterol oxidase produced by Castellaniella sp. COX (2020), J. Basic Microbiol., 60, 253-267 .
[Chernov 2017] Chernov, K.G.; Neuvonen, M.; Brock, I.; Ikonen, E.; Verkhusha, V.V. Introducing inducible fluorescent split cholesterol oxidase to mammalian cells (2017), J. Biol. Chem., 292, 8811-8822 .
[Fazaeli 2019] Fazaeli, A.; Golestani, A.; Lakzaei, M.; Rasi Varaei, S.S.; Aminian, M. Expression optimization, purification, and functional characterization of cholesterol oxidase from Chromobacterium sp. DS1 (2019), PLoS ONE, 14, e0212217 .
[Doukyu 2020] Doukyu, N.; Ishikawa, M. Cholesterol oxidase from Rhodococcus erythropolis with high specificity toward beta-cholestanol and pytosterols (2020), PLoS ONE, 15, e0241126 .
[Alapati 2020] Alapati, K.; Handanahal, S. Characterization of cholesterol oxidase from a marine Streptomyces sp. and its cytotoxicity (2020), Process Biochem., 89, 175-185 .
[Qin 2017a] Qin, H.M.; Wang, J.W.; Guo, Q.; Li, S.; Xu, P.; Zhu, Z.; Sun, D.; Lu, F. Refolding of a novel cholesterol oxidase from Pimelobacter simplex reveals dehydrogenation activity (2017), Protein Expr. Purif., 139, 1-7 .
[Parra 2007b] Parra, A.; Casero, E.; Pariente, F.; Vazquez, L.; Lorenzo, E. Cholesterol oxidase modified gold electrodes as bioanalytical devices (2007), Sens. Actuators B Chem., B124, 30-37 .